A compound

Properties:
* Formula: C20H12O
* Exact mass: 268.0888
* Mol weight: 268.3087

Name of this compound: 6-Hydroxybenzo[a]pyrene
KEGG compound C14576

Cross-references:
* CAS: 33953-73-0
* PubChem: 17395576
* ChEBI: 34470
* NIKKAJI: J36.074K
